Caption: Schematic presentation of the biosynthetic pathway for the production of lactate-based polymers in engineered microorganisms. PCT, propionyl-CoA trabnsferase; PhaA, β-ketothiolase; PhaB, NADPH-dependent acetoacetyl-CoA reductase; LPE, lactate (LA)–polymerizing enzyme.
Paper: Microbial Production of Biodegradable Lactate-Based Polymers and Oligomeric Building Blocks From Renewable and Waste Resources. John Masani Nduko, et al. Front Bioeng Biotechnol. 2020;8:618077. PMC7889595, F3
Pathway figure: Schematic presentation of the biosynthetic pathway for the production of lactate-based polymers in engineered microorganisms
